# hsa-miR-3184-5p

Organism: Homo sapiens
Source: miRTarBase
Content: experimentally tested microRNA to target interactions; genes are those of the organism named

Weak evidence from HITS-CLIP, PMID 19536157 (5):
AJAP1, CCDC106, GRID1, RRM2, TMEM11

Weak evidence from HITS-CLIP, PMID 23313552 (5):
ARID5B, ENTREP3, ITPRIPL2, MTA1, SLC2A5

Weak evidence from HITS-CLIP, PMID 23824327 (5):
ALDOC, ARK2C, MLN, NCS1, NFASC

Weak evidence from HITS-CLIP, PMID 24906430 (1):
- CDK15 (cyclin dependent kinase 15)

Weak evidence from HITS-CLIP, PMID 27418678 (2):
REEP3, KIF3B

Weak evidence from PAR-CLIP, PMID 20371350 (5):
BAK1 MMP17 NF2 NFIX PLAGL2

Weak evidence from PAR-CLIP, PMID 21572407 (2):
TSPYL1 RAD18

Weak evidence from PAR-CLIP, PMID 22100165 (2):
PCP4L1, TPST2

Weak evidence from PAR-CLIP, PMID 22291592 (4):
- CREB1 (cAMP responsive element binding protein 1)
- STAT5B (signal transducer and activator of transcription 5B)
- ADAMTS14 (ADAM metallopeptidase with thrombospondin type 1 motif 14)
- TAGLN (transgelin)

Weak evidence from PAR-CLIP, PMID 23446348 (7):
MCM7 CALM3 MED28 CBX6 SRM TMBIM6 SF3B3

Weak evidence from PAR-CLIP, PMID 23592263 (85):
- NOS1AP (nitric oxide synthase 1 adaptor protein)
- UBFD1 (ubiquitin family domain containing 1)
- SP1 (Sp1 transcription factor)
- C10orf55 (chromosome 10 putative open reading frame 55)
- WIPF2 (WAS/WASL interacting protein family member 2)
- SPNS1 (SPNS lysolipid transporter 1, lysophospholipid)
- MEX3A (mex-3 RNA binding family member A)
- CHTF8 (chromosome transmission fidelity factor 8)
- GPRIN1 (G protein regulated inducer of neurite outgrowth 1)
- TLR5 (toll like receptor 5)
- ANKRD42 (ankyrin repeat domain 42)
- BANP (BTG3 associated nuclear protein)
- MTRF1L (mitochondrial translation release factor 1 like)
- LIMS2 (LIM zinc finger domain containing 2)
- NAV1 (neuron navigator 1)
- ASPH (aspartate beta-hydroxylase)
- PPP1R11 (protein phosphatase 1 regulatory inhibitor subunit 11)
- ABL1 (ABL proto-oncogene 1, non-receptor tyrosine kinase)
- C3orf36 (chromosome 3 putative open reading frame 36)
- SHMT1 (serine hydroxymethyltransferase 1)
- ZMAT5 (zinc finger matrin-type 5)
- KMT5A (lysine methyltransferase 5A)
- MCRIP1 (MAPK regulated corepressor interacting protein 1)
- PSMD11 (proteasome 26S subunit, non-ATPase 11)
- YWHAE (tyrosine 3-monooxygenase/tryptophan 5-monooxygenase activation protein epsilon)
- PLXND1 (plexin D1)
- ADISSP (adipose secreted signaling protein)
- PGAM4 (phosphoglycerate mutase family member 4)
- SEPTIN8 (septin 8)
- EFHD2 (EF-hand domain family member D2)
- RPS6KA4 (ribosomal protein S6 kinase A4)
- SOX12 (SRY-box transcription factor 12)
- CASZ1 (castor zinc finger 1)
- SPRY4 (sprouty RTK signaling antagonist 4)
- AK2 (adenylate kinase 2)
- CLCN7 (Cl-/H+ antiporter 7)
- MNT (MAX network transcriptional repressor)
- U2AF2 (U2 small nuclear RNA auxiliary factor 2)
- ABCC5 (ATP binding cassette subfamily C member 5)
- STRN4 (striatin 4)
- MSANTD3 (Myb/SANT DNA binding domain containing 3)
- B4GALNT4 (beta-1,4-N-acetyl-galactosaminyltransferase 4)
- NKX6-2 (NK6 homeobox 2)
- MAP3K9 (mitogen-activated protein kinase kinase kinase 9)
- SYNGR1 (synaptogyrin 1)
- RIN3 (Ras and Rab interactor 3)
- EIF1 (eukaryotic translation initiation factor 1)
- NANOS1 (nanos C2HC-type zinc finger 1)
- WFIKKN2 (WAP, follistatin/kazal, immunoglobulin, kunitz and netrin domain containing 2)
- ILRUN (inflammation and lipid regulator with UBA-like and NBR1-like domains)
- SLITRK5 (SLIT and NTRK like family member 5)
- HLA-DOA (major histocompatibility complex, class II, DO alpha)
- CTDNEP1 (CTD nuclear envelope phosphatase 1)
- ANKRD13B (ankyrin repeat domain 13B)
- UST (uronyl 2-sulfotransferase)
- MKNK2 (MAPK interacting serine/threonine kinase 2)
- BICDL1 (BICD family like cargo adaptor 1)
- PAX2 (paired box 2)
- ARHGEF2 (Rho/Rac guanine nucleotide exchange factor 2)
- ASCL2 (achaete-scute family bHLH transcription factor 2)
- TAB2 (TGF-beta activated kinase 1 (MAP3K7) binding protein 2)
- KLHL38 (kelch like family member 38)
- PFKFB3 (6-phosphofructo-2-kinase/fructose-2,6-biphosphatase 3)
- TACR3 (tachykinin receptor 3)
- LASP1 (LIM and SH3 protein 1)
- MINK1 (misshapen like kinase 1)
- E2F3 (E2F transcription factor 3)
- URM1 (ubiquitin related modifier 1)
- OLR1 (oxidized low density lipoprotein receptor 1)
- MDM4 (MDM4 regulator of p53)
- ARRB2 (arrestin beta 2)
- MUL1 (mitochondrial E3 ubiquitin protein ligase 1)
- SYNGR2 (synaptogyrin 2)
- ZBTB46 (zinc finger and BTB domain containing 46)
- BARHL1 (BarH like homeobox 1)
- BRSK1 (BR serine/threonine kinase 1)
- PDP2 (pyruvate dehydrogenase phosphatase catalytic subunit 2)
- ATG9A (autophagy related 9A)
- KCNK3 (potassium two pore domain channel subfamily K member 3)
- EVI5L (ecotropic viral integration site 5 like)
- CAPN15 (calpain 15)
- UNK (unk zinc finger)
- PNMA8B (PNMA family member 8B)
- GJB1 (gap junction protein beta 1)
- ARL8A (ARF like GTPase 8A)

Weak evidence from PAR-CLIP, PMID 24398324 (6):
- MAPK8IP3 (mitogen-activated protein kinase 8 interacting protein 3)
- NSD1 (nuclear receptor binding SET domain protein 1)
- RBPJL (recombination signal binding protein for immunoglobulin kappa J region like)
- SLC5A6 (solute carrier family 5 member 6)
- SPATA2 (spermatogenesis associated 2)
- TXNIP (thioredoxin interacting protein)

Weak evidence from PAR-CLIP, PMID 26701625 (47):
CBX8, AP2S1, SEPTIN9, TRAF7, POLL, APEX1, FOXK1, WASF2, TTLL12, ZNF787, PHACTR4, KMT2B, NCEH1, SBK1, KMT2A, PPIB, EN1, ZNF609, SCAMP2, TRIM41, SPEF1, PEA15, HDGF, NPTXR, NECTIN1,
TMEM127, WDR45B, MLF2, SEC22C, SLC39A11, ANKRD52, NACC1, CEBPB, AHDC1, SHANK3, ADIRF, PGAM1, RNF187, NIBAN2, PRRC2B, LARP1, RPL7L1, PBX2, APOBEC3C, LMNB2, MCM5, C22orf39

Weak evidence from PAR-CLIP, PMID 27292025 (9):
- ATP6V1E1 (ATPase H+ transporting V1 subunit E1)
- EIF5AL1 (eukaryotic translation initiation factor 5A like 1)
- STIM1 (stromal interaction molecule 1)
- GDE1 (glycerophosphodiester phosphodiesterase 1)
- MIDN (midnolin)
- ZNF805 (zinc finger protein 805)
- MYBL2 (MYB proto-oncogene like 2)
- RPS6KL1 (ribosomal protein S6 kinase like 1)
- TMEM184B (transmembrane protein 184B)
